A biochemical reaction

Equation:
trans,trans-Farnesyl diphosphate <=> (-)-delta-Cadinene + Diphosphate

Compounds:
* Diphosphate (C00013, H4P2O7)
* trans,trans-Farnesyl diphosphate (C00448, C15H28O7P2)
* (-)-delta-Cadinene (C20182, C15H24)

Substrate-product pairs:
* trans,trans-Farnesyl diphosphate / (-)-delta-Cadinene (RC02772)

The reaction described above: (2E,6E)-farnesyl-diphosphate diphosphate-lyase [cyclizing, (-)-delta-cadinene-forming]
KEGG reaction R09897

Enzymes:
* (-)-delta-cadinene synthase (EC 4.2.3.97)

Cross-references:
* RHEA: 32018
